# COQ9, Coq9p (Saccharomyces cerevisiae S288c)

Lipid-related gene in the LIPID MAPS Proteome Database (LMP006937). Gene ID 850898. UniProt Q05779.

Synonyms: -
Function: Involved in the biosynthesis of coenzyme Q
Function: Involved in the biosynthesis of coenzyme Q. {ECO:0000269 PubMed:16027161}.
Pathway: Cofactor biosynthesis; ubiquinone biosynthesis.
Similarity: Belongs to the COQ9 family
Similarity: Belongs to the COQ9 family. {ECO:0000305}.
Subcellular Location: Mitochondrion inner membrane {ECO:0000269 PubMed:14562095, ECO:0000269 PubMed:14576278, ECO:0000269 PubMed:16027161}; Peripheral membrane protein {ECO:0000269 PubMed:14562095, ECO:0000269 PubMed:14576278, ECO:0000269 PubMed:16027161}; Matrix side {ECO:0000269 PubMed:14562095, ECO:0000269 PubMed:14576278, ECO:0000269 PubMed:16027161}.
GO process: ubiquinone-6 biosynthetic process (IMP); ubiquinone biosynthetic process (IPI)
GO component: mitochondrial inner membrane (IDA)
Domains: COQ9; Ubiquinone biosynthesis protein COQ9